Compound: Levorphanol
KEGG compound C08014

Properties
  Formula: C17H23NO
  Exact mass: 257.1780
  Mol weight: 257.37

Comment
  Same as: D08123

Cross-references
  CAS: 77-07-6
  PubChem: 10214
  ChEBI: 6444
  J-GLOBAL: J86.103K
